# potassium channel subfamily K member 7
KEGG ortholog K04918
Symbol: KCNK7, K2P7.1

[Functional classification]
* KEGG Orthology (KO) > Brite Hierarchies > Protein families: signaling and cellular processes > Ion channels
* Ion channels > Voltage-gated cation channels > Potassium channel, two-pore domain (K2P)

[Genes in model organisms]
* Homo sapiens (human): KCNK7
* Mus musculus (house mouse): Kcnk7
* Rattus norvegicus (rat): Kcnk7

[Cross-references]
* GO: 0022841
* TC: 1.A.1.8

[References]
* Salinas M et al. Cloning of a new mouse two-P domain channel subunit and a human homologue with a unique pore structure. J Biol Chem 274:11751-60 (1999) doi:10.1074/jbc.274.17.11751
